Candidate Homo sapiens genes, from OCR of the figure and alias matching: SMO, SUFU, GLI1, BMI1

Caption: Integrin αvβ3 mediates intercellular adhesion in MCAs of GC cells to form an independent functional unit and activates GLI1 through the non-classic ERK1/2 pathway and crosstalk with the classic Hedgehog pathway to maintain cancer stem cell-like phenotype
Paper: GLI1 activation by non-classical pathway integrin αvβ3/ERK1/2 maintains stem cell-like phenotype of multicellular aggregates in gastric cancer peritoneal metastasis. Hui Dong, et al. Cell Death Dis. 2019 Aug;10(8):574. PMC6668446, Fig. 6
Pathway figure: GLI1 activation by non-classical pathway integrin αvβ3/ERK1/2 maintains stem cell-like phenotype of multicellular aggregates in gastric cancer peritoneal metastasis.
